Functions of tetraspanins in PC
Tetraspanins in digestive‑system cancers: Expression, function and therapeutic potential (Review). Kexin Chen, et al. Mol Med Rep. 2024 Nov;30(5). PMC11411235, F4

Functions of tetraspanins in PC. (A) Tetraspanins promoting PC progression: (a) LIR-mode mutations in TSPAN1 inhibit autophagy and promote PC cell proliferation. miR-454 targets TSPAN1 and FAM83A, promoting PC cell proliferation. miR-573 targets TSPAN1 to suppress the growth, movement and infiltration of PC cells. In addition, the proliferation and invasion of PC cells can be triggered by integrin α2 and TSPAN1, leading to the development of a miR-216a-TSPAN1-integrin α2 axis that has a role in controlling the progression of PC. TSPAN1 siRNAs hinder the migration and invasion of PC cells and suppress MMP2 mRNA expression, by preventing the translocation and phosphorylation of PLCγ. The TSPAN1-FAM110A-HIST1H2BK-G9a pathway plays a role in controlling the advancement of PC. (b) TSPAN8 recruits and activates MMP9 and MMP13 to promote PC cell migration. Under EGF stimulation, TSPAN8 expresses SOX9, which positively regulates the endogenous expression of TSPAN8, thereby increasing the metastatic and invasive ability of PC cells. (B) Tetraspanins suppressing PC progression: (a) TSPAN29/CD9 regulates EGFR, potentially inhibiting PC growth and metastasis. (b) TSPAN27/CD82 regulates c-Met expression and downregulates VEGF-C expression, inhibiting the HGF and Src/STAT3 signaling pathways respectively, and thus metastasis. (c) TSPAN7/CD231 is predicted to be a tumor suppressor in pancreatic ductal adenocarcinoma. PC, pancreatic cancer; LIR, LC3-interacting region; TSPAN, tetraspanin; miR, microRNA; FAM83A, family with sequence similarity 83 member A; siRNA, small interfering RNA; MMP, matrix metalloproteinase; PLCγ, phospholipase Cγ; HIST1H2BK, H2B clustered histone 12; EGF, epidermal growth factor; SOX9, SRY-box transcription factor 9; c-Met, cellular-mesenchymal epithelial transition factor; VEGF-C, vascular endothelial growth factor-C; HGF, hepatocyte growth factor

Candidate Homo sapiens genes, from OCR of the figure and alias matching: TSPAN1, FAM3A, TSPAN8, TET2, STAT3, SRC, VEGFC, TSPAN7, MMP9, MMP13
